A KEGG ortholog group

Functional classification:
* KEGG Orthology (KO) > Not Included in Pathway or Brite > Unclassified: metabolism > Enzymes with EC numbers
* Enzymes > 1. Oxidoreductases > 1.5  Acting on the CH-NH group of donors > 1.5.1  With NAD+ or NADP+ as acceptor > 1.5.1.40  this ortholog

The ortholog described above: 8-hydroxy-5-deazaflavin:NADPH oxidoreductase
KEGG ortholog K06988
Symbol: fno
EC: 1.5.1.40

Cross-references:
* COG: COG2085
* GO: 0102261

References:
* Warkentin E et al. Structures of F420H2:NADP+ oxidoreductase with and without its substrates bound. EMBO J 20:6561-9 (2001) doi:10.1093/emboj/20.23.6561
